Curated chemical-gene interactions, Comparative Toxicogenomics Database
Organism: Gallus gallus

Effects on cell and tissue processes:
- the compound results in decreased cell population proliferation, in Embryonic Structures, Hepatocytes, Cells, Cultured (PMID 24273086)
- the compound results in increased negative regulation of ATP biosynthetic process, in Chick Embryo, Hepatocytes, Cells, Cultured (PMID 30652482)

Compound: di-2-(ethylhexyl)phosphoric acid (MeSH C007377)
